Reaction: aminopyrrolnitrin (MNXM10692) + O2 (MNXM735438) = pyrrolnitrin (MNXM21422)
Not balanced or not checked.
Compounds:
- aminopyrrolnitrin (MNXM10692; chebi:85786), C10H8Cl2N2, charge 0, SMILES NC1=C(C2=CNC=C2Cl)C=CC=C1Cl
- O2 (MNXM735438; chebi:15379), O2, charge 0, SMILES O=O
- pyrrolnitrin (MNXM21422; chebi:32079), C10H6Cl2N2O2, charge 0, SMILES O=[N+]([O-])C1=C(C2=CNC=C2Cl)C=CC=C1Cl

The same reaction in each source database:
- ModelSEED: O2 + 3-chloro-4-(2-amino-3-chlorophenyl)pyrrole = 2 H+ + Pyrrolnitrin

Names: aminopyrrolnitrin oxygenase; RXN-11794.c

Source identifiers: ModelSEED rxn22143
MetaNetX MNXR176167
